menA-rraA
Escherichia coli K-12 MG1655, RegulonDB 14.5

Location: 4118845-4120349, reverse strand
Promoter sequences: the transcription start is the capital letter

Genes in order:
1. menA (b3930): 1,4-dihydroxy-2-naphthoate octaprenyltransferase
2. rraA (b3929): ribonuclease E inhibitor protein A

Transcription units:
- rraA, from promoter rraAp (sigma38), start -28 from rraA, sequence caaatatcaattaacaattgatgattttgccaacagcccacatagcgcgatatactgaaaAttctcgcagcaactgaatgt. Strong evidence, PMID 16621818.
- menA, rraA, from promoter menAp1, start -49 from menA, sequence tgcgttggtggcagatgaagatctgagccgttttatcctataatcgcgttcaatcattttCatcattgtttgatggggctg. Weak evidence.
- menA, rraA, from promoter menAp2 (sigma70), start -57 from menA, sequence catctggatgcgttggtggcagatgaagatctgagccgttttatcctataatcgcgttcaAtcattttcatcattgtttga. Strong evidence, PMID 16621818.
